Plcb3 (1-phosphatidylinositol 4,5-bisphosphate phosphodiesterase beta-3, Q99JE6), Rattus norvegicus
============================================================

Lipid metabolism enzyme curated in SwissLipids (SLP:000000945). Curated reactions: 2.

- H2O + 1,2-diacyl-sn-glycero-3-phospho-1D-myo-inositol-4,5-bisphosphate => 1D-myo-inositol 1,4,5-trisphosphate + 1,2-diacyl-sn-glycerol + H+ [RHEA:33180]
- 1,2-diacyl-sn-glycero-3-phospho-1D-myo-inositol + H2O => H+ + 1,2-diacyl-sn-glycerol + D-myo-inositol 1-phosphate [RHEA:43485]